Category: Mitochondrial_carrier;SLC;SLC25
Organism: Homo sapiens
Source: Almen2009, classes

Members (40):
1. SLC25A1, SLC25A10, SLC25A11, SLC25A12, SLC25A14, SLC25A15, SLC25A16, SLC25A17, SLC25A18, SLC25A19, SLC25A2, SLC25A21, SLC25A22, SLC25A24, SLC25A25, SLC25A26, SLC25A27, SLC25A28, SLC25A29, SLC25A3, SLC25A30, SLC25A31, SLC25A32, SLC25A33, SLC25A34, SLC25A35, SLC25A37, SLC25A38, SLC25A4, SLC25A40, SLC25A41, SLC25A42, SLC25A43, SLC25A44, SLC25A48, SLC25A5, SLC25A6, UCP1, UCP2, UCP3